Type: complex
Organism: Homo sapiens

Targets:
[this complex] up-regulates Cell_adhesion (phenotype) (indirect). PMID 25388208
[this complex] up-regulates the activity of PTK2 (indirect). PMID 15688067
[this complex] up-regulates the activity of ICAM1 by binding. PMID 12808052

Regulator: AL/b2 integrin
Identifier: SIGNOR-C169
Members: ITGB2, ITGAL